Automatic matches of the figure's words to Homo sapiens gene names (unchecked): IRF1, NLRP3, AIM2, CGAS, GSDMD

Caption: Mechanism of STING-mediated pyroptosis regulation. STING modulates pyroptosis primarily through the cGAS-STING-NLRP3 signaling axis, where cytosolic DNA detection activates STING, leading to lysosomal cell death (LCD). This process triggers K+ efflux and the release of DAMPs/PAMPs, which promotes NLRP3 inflammasome activation. STING promotes inflammasome activation by recruiting NLRP3 to the ER membrane (via K48/K63-deubiquitinated NLRP3) and inducing proton leakage. However, there is cross-regulation within intracellular DNA sensing pathways, such as caspase-1 cleaving cGAS to inhibit IFN production. In sepsis-associated acute lung injury, STING/IRF3 signaling inhibits NLRP3-mediated macrophage pyroptosis can alleviate lung damage, highlighting the potential therapeutic target of the cytoplasmic DNA-STING-NLRP3 axis
Paper: Crosstalk Between Cell Death and the cGAS-STING Pathway in Sepsis-Associated Acute Lung Injury. Xuelin Li, et al. J Inflamm Res. 2025;18(NA). PMC12484108, F3
Pathway figure: STING-mediated pyroptosis regulation
